MNXR109675: R05548

Reaction: 2 H(+) + diethylphosphate + 4-nitrophenol = paraoxon + H2O
Mass and charge balanced.
EC numbers: 3.1.8.1 (aryldialkylphosphatase)

The same reaction in each source database:
- KEGG R05548: Paraoxon + H2O <=> Diethylphosphoric acid + 4-Nitrophenol
- MetaCyc RXN-8746: paraoxon + H2O => diethylphosphate + 4-nitrophenol + 2 H+
- Rhea 18053: paraoxon + H2O = diethylphosphate + 4-nitrophenol + 2 H(+)
- SABIO-RK 5154: H2O + Paraoxon = p-Nitrophenol + Diethylphosphoric acid
- ModelSEED rxn03837 (R05548): H2O + Paraoxon = H+ + PNP + Diethylphosphoric acid
- ModelSEED rxn25121 (RXN-8746.e): H2O + Paraoxon = H+ + PNP + Diethylphosphoric acid
